DYM (Homo sapiens): relations recorded in Comparative Toxicogenomics Database
Pathway Commons computed the links between genes from records about chemicals. Many just mean that two genes share a chemical or a treatment in the cited papers.

DYM is affected by Arsenic [PMID 25304211]; CGP 52608 [PMID 28238834]; Selenium [PMID 19244175]; aflatoxin B1 [PMID 20106945, 30157460]; all-trans-retinoic acid [PMID 33167477]; aristolochic acid A [PMID 33212167]; benzo[a]pyrene [PMID 19770486, 20064835, 20106945, 21632981, 21715664, 22316170 and 2 more]; benzo[e]pyrene [PMID 30157460]; cisplatin [PMID 19561079, 25270620]; cyclosporin A [PMID 20106945, 25562108, 27989131]; doxorubicin [PMID 29803840]; formaldehyde [PMID 23649840]; ivermectin [PMID 32959892]; methapyrilene [PMID 30157460]; ozone [PMID 35430440]; paracetamol [PMID 21420995]; sunitinib [PMID 31533062]; valproic acid [PMID 25979313].
DYM is in a complex with RORA.